Selenocysteinyl-tRNA(Sec) biosynthesis in Mycoplasmoides gallisepticum (strain R(low / passage 15 / clone 2)) (Mycoplasma gallisepticum)

Class: Aminoacyl-tRNA biosynthesis

Sub-pathway: L-seryl-tRNA(Sec) from L-serine and tRNA(Sec)
Step 1 of 1: Serine--tRNA ligase, gene serS (MYCGA7220), UniProt Q7NAD6, EC 6.1.1.11
  tRNA(Ser) + L-serine + ATP = L-seryl-tRNA(Ser) + AMP + diphosphate + H(+) [RHEA:12292]
  tRNA(Sec) + L-serine + ATP = L-seryl-tRNA(Sec) + AMP + diphosphate + H(+) [RHEA:42580]
  Location: Cytoplasm
  Function: Catalyzes the attachment of serine to tRNA(Ser). Is also able to aminoacylate tRNA(Sec) with serine, to form the misacylated tRNA L-seryl-tRNA(Sec), which will be further converted into selenocysteinyl-tRNA(Sec).
  Evidence for the pathway: by sequence model
